MNXR103543: RE1808

Reaction: Cholestane-3,7,12,24,25-pentol + NADP(+) + H2O = H(+) + 5beta-cholestane-3alpha,7alpha,12alpha,25-tetrol + O2 + NADPH
Mass and charge balanced.

The same reaction in each source database:
- BiGG RE1808R (RE1808): H2O H2O + Nicotinamide adenine dinucleotide phosphate + 5beta-cholestane-3alpha,7alpha,12alpha,24S,25-pentol = H+ + Nicotinamide adenine dinucleotide phosphate - reduced + O2 O2 + 5beta-cholestane-3alpha,7alpha,12alpha,25-tetrol
- BiGG RE1811C (RE1811): H2O H2O + Nicotinamide adenine dinucleotide phosphate + 5beta-cholestane-3alpha,7alpha,12alpha,24R,25-pentol = H+ + Nicotinamide adenine dinucleotide phosphate - reduced + O2 O2 + 5beta-cholestane-3alpha,7alpha,12alpha,25-tetrol
- BiGG RE1811R (RE1811): H2O H2O + Nicotinamide adenine dinucleotide phosphate + 5beta-cholestane-3alpha,7alpha,12alpha,24R,25-pentol = H+ + Nicotinamide adenine dinucleotide phosphate - reduced + O2 O2 + 5beta-cholestane-3alpha,7alpha,12alpha,25-tetrol
- VMH RE1808R: O2 + h + Nicotinamide adenine dinucleotide phosphate - reduced + 5beta-cholestane-3alpha,7alpha,12alpha,25-tetrol => Water + Nicotinamide adenine dinucleotide phosphate + 5beta-cholestane-3alpha,7alpha,12alpha,24S,25-pentol
- VMH RE1811C: O2 + h + Nicotinamide adenine dinucleotide phosphate - reduced + 5beta-cholestane-3alpha,7alpha,12alpha,25-tetrol => Water + Nicotinamide adenine dinucleotide phosphate + 5beta-cholestane-3alpha,7alpha,12alpha,24R,25-pentol
- VMH RE1811R: O2 + h + Nicotinamide adenine dinucleotide phosphate - reduced + 5beta-cholestane-3alpha,7alpha,12alpha,25-tetrol => Water + Nicotinamide adenine dinucleotide phosphate + 5beta-cholestane-3alpha,7alpha,12alpha,24R,25-pentol
